MNXR167583: reaction in the MetaNetX namespace

Reaction: (5S,6S)-epoxy-(18S)-hydroxy-(7E,9E,11Z,14Z,16E)-eicosapentaenoate (MNXM163044) + H2O (WATER) = (5S)-hydroperoxy-(18S)-hydroxy-(6E,8Z,11Z,14Z,16E)-eicosapentaenoate (MNXM38425)
Mass and charge balanced.

The same reaction in each source database:
- Rhea 39107: (5S)-hydroperoxy-(18S)-hydroxy-(6E,8Z,11Z,14Z,16E)-eicosapentaenoate = (5S,6S)-epoxy-(18S)-hydroxy-(7E,9E,11Z,14Z,16E)-eicosapentaenoate + H2O
